# L-asparaginase 2 (ansB, PA1337); also called L-asparaginase II, L-ASNase II, L-asparagine amidohydrolase II, Colaspase

Organism: Pseudomonas aeruginosa PAO1
Location: Periplasm
General function: Involved in asparaginase activity
Specific function: L-asparagine + H(2)O = L-aspartate + NH(3)

## Reactions
L-Asparagine + Water => L-Aspartic acid + Ammonium

## Metabolites
Ammonia; Ammonium; Hydrogen ion; L-Asparagine; L-Aspartic acid; L-Glutamate; L-Glutamine; Water

## Gene Ontology
Function: asparaginase activity; catalytic activity; hydrolase activity; hydrolase activity, acting on carbon-nitrogen (but not peptide) bonds; hydrolase activity, acting on carbon-nitrogen (but not peptide) bonds, in linear amides
Process: asparagine metabolic process; aspartate family amino acid metabolic process; cellular amino acid and derivative metabolic process; cellular amino acid metabolic process; cellular metabolic process; metabolic process